One subsystem of iMM1415, a genome-scale metabolic model of Mus musculus: 36 reactions and 23 genes.

- 0.1 Dolichyl phosphate D-mannose, human liver homolog + Glucosaminyl-acylphosphatidylinositol -> 0.1 Dolichol phosphate, human liver homolog + H+ + Mannosyl-glucosaminyl-acylphosphatidylinositiol (H2) in the endoplasmic reticulum. GlcN-acylPI mannosyltransferase, endoplasmic reticulum, encoded by Pigm and Pigx.
- Mannosyl-glucosaminyl-acylphosphatidylinositiol (H2) + Phosphatidylethanolamine (homo sapiens) -> Diacylglycerol (homo sapiens) + Phosphoethanolaminyl-mannosyl-glucosylaminyl-acylphosphatidylinositol (H5) in the endoplasmic reticulum. H2 phosphoethanolaminyl transferase, endoplasmic reticulum, encoded by Pign or Pign.
- 0.1 Dolichyl phosphate D-mannose, human liver homolog + Phosphoethanolaminyl-mannosyl-glucosylaminyl-acylphosphatidylinositol (H5) -> 0.1 Dolichol phosphate, human liver homolog + H+ + (mannosyl),(phosphoethanolaminyl)-mannosyl-glucosylaminyl-acylphosphatidylinositol (B) in the endoplasmic reticulum. H5 mannosyltransferase, endoplasmic reticulum, encoded by Pigv.
- 0.1 Dolichyl phosphate D-mannose, human liver homolog + (mannosyl),(phosphoethanolaminyl)-mannosyl-glucosylaminyl-acylphosphatidylinositol (B) -> 0.1 Dolichol phosphate, human liver homolog + H+ + (dimannosyl),(phosphoethanolaminyl)-mannosyl-glucosylaminyl-acylphosphatidylinositol (H6) in the endoplasmic reticulum. B mannosyltransferase, endoplasmic reticulum, encoded by Pigb.
- (dimannosyl),(phosphoethanolaminyl)-mannosyl-glucosylaminyl-acylphosphatidylinositol (H6) + Phosphatidylethanolamine (homo sapiens) -> Diacylglycerol (homo sapiens) + (phosphoethanolaminyl-dimannosyl),(phosphoethanolaminyl)-mannosyl-glucosaminyl-acylphosphatidylinositol (H7) in the endoplasmic reticulum. H6 phosphoethanolaminyl transferase, endoplasmic reticulum, encoded by (Pigo and Pigf) or (Pigo and Pigf) or (Pigf and Pigo) or (Pigo and Pigf).
- (phosphoethanolaminyl-dimannosyl),(phosphoethanolaminyl)-mannosyl-glucosaminyl-acylphosphatidylinositol (H7) + Glycophosphatidylinositol (GPI)-anchored protein precursor -> (phosphoethanolaminyl-dimannosyl),(phosphoethanolaminyl)-mannosyl-glucosaminyl-acylphosphatidylinositol + Glycophosphatidylinositol (GPI) signal sequence (C-terminal peptide) in the endoplasmic reticulum. H7' transamidase, endoplasmic reticulum, encoded by Pigk and Gpaa1 and Pigu and Pigs and Pigt.
- (phosphoethanolaminyl-dimannosyl),(phosphoethanolaminyl)-mannosyl-glucosaminyl-acylphosphatidylinositol + H2O -> Deacylated-(phosphoethanolaminyl-dimannosyl),(phosphoethanolaminyl)-mannosyl-glucosaminyl-acylphosphatidylinositol + H+ + Hexadecanoate (n-C16:0) in the endoplasmic reticulum. Glycophosphatidylinositol (GPI) deacylase, endoplasmic reticulum, encoded by Pgap1.
- (phosphoethanolaminyl-dimannosyl),(phosphoethanolaminyl)-mannosyl-glucosaminyl-acylphosphatidylinositol (H7) + Phosphatidylethanolamine (homo sapiens) -> Diacylglycerol (homo sapiens) + Glycophosphatidylinositol (GPI) anchor precursor (3-(phosphoethanolaminyl-mannosyl)-glucosaminyl-acylphosphatidylinositol) (H8) in the endoplasmic reticulum. H7 phosphoethanolaminyl transferase, endoplasmic reticulum, encoded by (Pigf and Pigg) or (Pigf and Pigg).
- 0.1 Dolichyl phosphate D-mannose, human liver homolog + Glycophosphatidylinositol (GPI) anchor precursor (3-(phosphoethanolaminyl-mannosyl)-glucosaminyl-acylphosphatidylinositol) (H8) -> 0.1 Dolichol phosphate, human liver homolog + H+ + M LPAREN em RPAREN 3gacpail hs r in the endoplasmic reticulum. H8 mannosyltransferase, endoplasmic reticulum, encoded by Pigz.
- M LPAREN em RPAREN 3gacpail hs r + Glycophosphatidylinositol (GPI)-anchored protein precursor -> Glycophosphatidylinositol (GPI) signal sequence (C-terminal peptide) + M LPAREN em RPAREN 3gacpail prot hs r in the endoplasmic reticulum. M4A transamidase, endoplasmic reticulum, encoded by Pigk and Gpaa1 and Pigu and Pigs.
- 0.1 Dolichyl phosphate D-mannose, human uterine homolog + Glycophosphatidylinositol (GPI) anchor precursor (3-(phosphoethanolaminyl-mannosyl)-glucosaminyl-acylphosphatidylinositol) (H8) -> 0.1 Dolichol phosphate, human uterine homolog + H+ + M LPAREN em RPAREN 3gacpail hs r in the endoplasmic reticulum. H8 mannosyltransferase, endoplasmic reticulum, encoded by Pigz.
- Glycophosphatidylinositol (GPI) anchor precursor (3-(phosphoethanolaminyl-mannosyl)-glucosaminyl-acylphosphatidylinositol) (H8) + Glycophosphatidylinositol (GPI)-anchored protein precursor -> Glycophosphatidylinositol (GPI)-anchored protein + Glycophosphatidylinositol (GPI) signal sequence (C-terminal peptide) in the endoplasmic reticulum. H8 transamidase, endoplasmic reticulum, encoded by Pigk and Gpaa1 and Pigu and Pigs and Pigt.
- Glycophosphatidylinositol (GPI)-anchored protein + H2O -> Deacylated-glycophosphatidylinositol (GPI)-anchored protein + H+ + Hexadecanoate (n-C16:0) in the endoplasmic reticulum. Glycophosphatidylinositol (GPI) deacylase, endoplasmic reticulum, encoded by Pgap1.
- 0.1 Dolichyl phosphate D-mannose, human liver homolog + (phosphoethanolaminyl-dimannosyl),(phosphoethanolaminyl)-mannosyl-glucosaminyl-acylphosphatidylinositol (H7) -> 0.1 Dolichol phosphate, human liver homolog + H+ + ({[(mannosyl),(phosphoethanolaminyl)]-dimannosyl},{phosphoethanolaminyl})-mannosyl-glucosaminyl-acylphosphatidylinositol (M4B) in the endoplasmic reticulum. H7 mannosyltransferase, endoplasmic reticulum, encoded by Pigz.
- ({[(mannosyl),(phosphoethanolaminyl)]-dimannosyl},{phosphoethanolaminyl})-mannosyl-glucosaminyl-acylphosphatidylinositol (M4B) + Phosphatidylethanolamine (homo sapiens) -> Diacylglycerol (homo sapiens) + M LPAREN em RPAREN 3gacpail hs r in the endoplasmic reticulum. M4B phosphoethanolaminyl transferase, endoplasmic reticulum, encoded by (Pigf and Pigg) or (Pigf and Pigg).
- ({[(mannosyl),(phosphoethanolaminyl)]-dimannosyl},{phosphoethanolaminyl})-mannosyl-glucosaminyl-acylphosphatidylinositol (M4B) + Glycophosphatidylinositol (GPI)-anchored protein precursor -> Glycophosphatidylinositol (GPI) signal sequence (C-terminal peptide) + ({[(mannosyl),(phosphoethanolaminyl)]-dimannosyl},{phosphoethanolaminyl})-mannosyl-glucosaminyl-acylphosphatidylinositol-Protein (M4B) in the endoplasmic reticulum. M4B transamidase, endoplasmic reticulum, encoded by Pigk and Pigu and Gpaa1 and Pigs and Pigt.
- 0.1 Dolichyl phosphate D-mannose, human uterine homolog + (phosphoethanolaminyl-dimannosyl),(phosphoethanolaminyl)-mannosyl-glucosaminyl-acylphosphatidylinositol (H7) -> 0.1 Dolichol phosphate, human uterine homolog + H+ + ({[(mannosyl),(phosphoethanolaminyl)]-dimannosyl},{phosphoethanolaminyl})-mannosyl-glucosaminyl-acylphosphatidylinositol (M4B) in the endoplasmic reticulum. H7 mannosyltransferase, endoplasmic reticulum, encoded by Pigz.
- 0.1 Dolichyl phosphate D-mannose, human liver homolog + (dimannosyl),(phosphoethanolaminyl)-mannosyl-glucosylaminyl-acylphosphatidylinositol (H6) -> 0.1 Dolichol phosphate, human liver homolog + H+ + (trimannosyl),(phosphoethanolaminyl)-mannosyl-glucosaminyl-acylphosphatidylinositol (M4C) in the endoplasmic reticulum. H6 mannosyltransferase, endoplasmic reticulum, encoded by Pigz.
- (trimannosyl),(phosphoethanolaminyl)-mannosyl-glucosaminyl-acylphosphatidylinositol (M4C) + Phosphatidylethanolamine (homo sapiens) -> Diacylglycerol (homo sapiens) + ({[(mannosyl),(phosphoethanolaminyl)]-dimannosyl},{phosphoethanolaminyl})-mannosyl-glucosaminyl-acylphosphatidylinositol (M4B) in the endoplasmic reticulum. M4C phosphoethanolaminyl transferase, endoplasmic reticulum, encoded by (Pigo and Pigf) or (Pigf and Pigo) or (Pigo and Pigf) or (Pigo and Pigf).
- 0.1 Dolichyl phosphate D-mannose, human uterine homolog + (dimannosyl),(phosphoethanolaminyl)-mannosyl-glucosylaminyl-acylphosphatidylinositol (H6) -> 0.1 Dolichol phosphate, human uterine homolog + H+ + (trimannosyl),(phosphoethanolaminyl)-mannosyl-glucosaminyl-acylphosphatidylinositol (M4C) in the endoplasmic reticulum. H6 mannosyltransferase, endoplasmic reticulum, encoded by Pigz.
- 0.1 Dolichyl phosphate D-mannose, human uterine homolog + (mannosyl),(phosphoethanolaminyl)-mannosyl-glucosylaminyl-acylphosphatidylinositol (B) -> 0.1 Dolichol phosphate, human uterine homolog + H+ + (dimannosyl),(phosphoethanolaminyl)-mannosyl-glucosylaminyl-acylphosphatidylinositol (H6) in the endoplasmic reticulum. B mannosyltransferase, endoplasmic reticulum, encoded by Pigb.
- 0.1 Dolichyl phosphate D-mannose, human uterine homolog + Phosphoethanolaminyl-mannosyl-glucosylaminyl-acylphosphatidylinositol (H5) -> 0.1 Dolichol phosphate, human uterine homolog + H+ + (mannosyl),(phosphoethanolaminyl)-mannosyl-glucosylaminyl-acylphosphatidylinositol (B) in the endoplasmic reticulum. H5 mannosyltransferase, endoplasmic reticulum, encoded by Pigv.
- 0.1 Dolichyl phosphate D-mannose, human liver homolog + Mannosyl-glucosaminyl-acylphosphatidylinositiol (H2) -> 0.1 Dolichol phosphate, human liver homolog + H+ + Dimannosyl-glucosaminyl-acylphosphatidylinositol (H3) in the endoplasmic reticulum. H2 mannosyltransferase, endoplasmic reticulum, encoded by Pigv.
- Dimannosyl-glucosaminyl-acylphosphatidylinositol (H3) + Phosphatidylethanolamine (homo sapiens) -> Diacylglycerol (homo sapiens) + (mannosyl),(phosphoethanolaminyl)-mannosyl-glucosylaminyl-acylphosphatidylinositol (B) in the endoplasmic reticulum. H3 phosphoethanolaminyl transferase, endoplasmic reticulum, encoded by Pign or Pign.
- 0.1 Dolichyl phosphate D-mannose, human liver homolog + Dimannosyl-glucosaminyl-acylphosphatidylinositol (H3) -> 0.1 Dolichol phosphate, human liver homolog + H+ + Trimannosyl-glucosaminyl-acylphosphatidylinositol (H4) in the endoplasmic reticulum. H3 mannosyltransferase, endoplasmic reticulum, encoded by Pigb.
- Trimannosyl-glucosaminyl-acylphosphatidylinositol (H4) + Phosphatidylethanolamine (homo sapiens) -> Diacylglycerol (homo sapiens) + Phosphoethanolaminyl-trimannosyl-glucosaminyl-acylphosphatidylinositol (H6') in the endoplasmic reticulum. H4 phosphoethanolaminyl transferase, endoplasmic reticulum, encoded by (Pigo and Pigf) or (Pigo and Pigf) or (Pigf and Pigo) or (Pigo and Pigf).
- Phosphoethanolaminyl-trimannosyl-glucosaminyl-acylphosphatidylinositol (H6') + Phosphatidylethanolamine (homo sapiens) -> Diacylglycerol (homo sapiens) + (phosphoethanolaminyl-mannosyl),(phosphoethanolaminyl)-dimannosyl-glucosaminyl-acylphosphatidylinositol (H7') in the endoplasmic reticulum. H6' phosphoethanolaminyl transferase, endoplasmic reticulum, encoded by (Pigf and Pigg) or (Pigf and Pigg).
- (phosphoethanolaminyl-mannosyl),(phosphoethanolaminyl)-dimannosyl-glucosaminyl-acylphosphatidylinositol (H7') + Phosphatidylethanolamine (homo sapiens) -> Diacylglycerol (homo sapiens) + Glycophosphatidylinositol (GPI) anchor precursor (3-(phosphoethanolaminyl-mannosyl)-glucosaminyl-acylphosphatidylinositol) (H8) in the endoplasmic reticulum. H7' phosphoethanolaminyl transferase, endoplasmic reticulum, encoded by Pign or Pign.
- Phosphoethanolaminyl-trimannosyl-glucosaminyl-acylphosphatidylinositol (H6') + Phosphatidylethanolamine (homo sapiens) -> Diacylglycerol (homo sapiens) + (phosphoethanolaminyl-dimannosyl),(phosphoethanolaminyl)-mannosyl-glucosaminyl-acylphosphatidylinositol (H7) in the endoplasmic reticulum. H6' phosphoethanolaminyl transferase, endoplasmic reticulum, encoded by Pign or Pign.
- Trimannosyl-glucosaminyl-acylphosphatidylinositol (H4) + Phosphatidylethanolamine (homo sapiens) -> Diacylglycerol (homo sapiens) + (dimannosyl),(phosphoethanolaminyl)-mannosyl-glucosylaminyl-acylphosphatidylinositol (H6) in the endoplasmic reticulum. H4 phosphoethanolaminyl transferase, endoplasmic reticulum, encoded by Pign or Pign.
- 0.1 Dolichyl phosphate D-mannose, human uterine homolog + Dimannosyl-glucosaminyl-acylphosphatidylinositol (H3) -> 0.1 Dolichol phosphate, human uterine homolog + H+ + Trimannosyl-glucosaminyl-acylphosphatidylinositol (H4) in the endoplasmic reticulum. H3 mannosyltransferase, endoplasmic reticulum, encoded by Pigb.
- 0.1 Dolichyl phosphate D-mannose, human uterine homolog + Mannosyl-glucosaminyl-acylphosphatidylinositiol (H2) -> 0.1 Dolichol phosphate, human uterine homolog + H+ + Dimannosyl-glucosaminyl-acylphosphatidylinositol (H3) in the endoplasmic reticulum. H2 mannosyltransferase, endoplasmic reticulum, encoded by Pigv.
- 0.1 Dolichyl phosphate D-mannose, human uterine homolog + Glucosaminyl-acylphosphatidylinositol -> 0.1 Dolichol phosphate, human uterine homolog + H+ + Mannosyl-glucosaminyl-acylphosphatidylinositiol (H2) in the endoplasmic reticulum. GlcN-acylPI mannosyltransferase, endoplasmic reticulum, encoded by Pigm and Pigx.
- Phosphatidylinositol (homo sapiens) + UDP-N-acetyl-D-glucosamine -> N-Acetyl-D-glucosaminylphosphatidylinositol + H+ + UDP C9H11N2O12P2 in the cytosol. Phosphatidylinositol N-acetylglucosaminyltransferase, encoded by (Pigc and Pigp and Pigh and Piga and Pigq and Dpm2) or (Pigc and Pigp and Pigq and Piga and Pigh and Dpm2) or (Pigc and Pigq and Pigp and Piga and Pigh and Dpm2) or (Pigp and Piga and Pigh and Pigq and Dpm2 and Pigc) or (Pigc and Pigp and Pigq and Piga and Pigh and Dpm2) or (Pigp and Pigq and Piga and Pigh and Dpm2 and Pigc) or (Pigq and Pigp and Piga and Pigh and Pigc and Dpm2) or (Pigc and Pigp and Pigq and Piga and Pigh and Dpm2) or (Pigc and Pigq and Pigp and Piga and Pigh and Dpm2) or (Pigc and Pigp and Piga and Pigh and Pigq and Dpm2) or (Pigp and Pigh and Pigq and Piga and Pigc and Dpm2) or (Pigp and Pigq and Pigh and Piga and Dpm2 and Pigc) or (Pigq and Pigp and Piga and Pigh and Dpm2 and Pigc) or (Pigc and Pigp and Piga and Pigh and Pigq and Dpm2) or (Pigc and Pigp and Piga and Pigh and Pigq and Dpm2) or (Pigp and Piga and Pigh and Pigq and Pigc and Dpm2) or (Pigp and Pigq and Piga and Pigh and Dpm2 and Pigc) or (Pigp and Pigq and Piga and Pigh and Dpm2 and Pigc) or (Pigc and Pigp and Pigq and Pigh and Piga and Dpm2) or (Pigq and Pigp and Piga and Pigh and Pigc and Dpm2) or (Pigp and Pigh and Pigq and Piga and Dpm2 and Pigc) or (Pigc and Pigp and Piga and Pigh and Pigq and Dpm2) or (Pigp and Piga and Pigq and Pigh and Pigc and Dpm2) or (Pigp and Pigh and Piga and Pigq and Dpm2 and Pigc) or (Pigc and Pigq and Pigp and Pigh and Piga and Dpm2) or (Pigc and Pigp and Piga and Pigh and Pigq and Dpm2) or (Pigc and Pigp and Pigq and Piga and Pigh and Dpm2) or (Pigc and Pigp and Pigq and Piga and Pigh and Dpm2) or (Pigp and Piga and Pigh and Pigq and Dpm2 and Pigc) or (Pigp and Pigq and Piga and Pigh and Pigc and Dpm2) or (Pigp and Pigh and Piga and Pigq and Dpm2 and Pigc) or (Pigc and Pigp and Piga and Pigq and Pigh and Dpm2) or (Pigc and Pigp and Piga and Pigh and Pigq and Dpm2) or (Pigc and Pigp and Piga and Pigq and Pigh and Dpm2) or (Pigp and Pigh and Piga and Pigq and Pigc and Dpm2) or (Pigc and Pigp and Pigq and Piga and Pigh and Dpm2) or (Pigc and Pigq and Pigp and Piga and Pigh and Dpm2) or (Pigp and Pigq and Pigh and Piga and Pigc and Dpm2) or (Pigc and Pigp and Pigq and Piga and Pigh and Dpm2) or (Pigc and Pigp and Piga and Pigq and Pigh and Dpm2) or (Pigc and Pigp and Pigq and Piga and Pigh and Dpm2) or (Pigp and Pigc and Pigq and Piga and Pigh and Dpm2) or (Pigc and Pigp and Piga and Pigh and Pigq and Dpm2) or (Pigc and Pigp and Piga and Pigh and Pigq and Dpm2) or (Pigp and Pigq and Piga and Pigh and Pigc and Dpm2) or (Pigp and Piga and Pigh and Pigq and Dpm2 and Pigc) or (Pigp and Piga and Pigh and Pigq and Dpm2 and Pigc) or (Pigc and Pigp and Pigh and Piga and Pigq and Dpm2) or (Pigp and Pigq and Piga and Pigh and Pigc and Dpm2) or (Pigc and Pigp and Pigq and Piga and Pigh and Dpm2) or (Pigc and Pigp and Piga and Pigq and Pigh and Dpm2) or (Pigp and Pigq and Piga and Pigh and Dpm2 and Pigc) or (Pigp and Piga and Pigh and Pigq and Dpm2 and Pigc) or (Pigp and Pigq and Pigh and Piga and Pigc and Dpm2) or (Pigp and Pigq and Piga and Pigh and Pigc and Dpm2) or (Pigc and Pigp and Pigq and Pigh and Piga and Dpm2) or (Pigp and Pigq and Pigh and Piga and Dpm2 and Pigc) or (Pigp and Pigq and Piga and Pigh and Dpm2 and Pigc) or (Pigp and Piga and Pigq and Pigh and Pigc and Dpm2) or (Pigp and Pigq and Piga and Pigh and Pigc and Dpm2) or (Pigc and Pigp and Pigq and Piga and Pigh and Dpm2) or (Pigc and Pigp and Pigh and Pigq and Piga and Dpm2) or (Pigp and Piga and Pigq and Pigh and Dpm2 and Pigc) or (Pigq and Pigp and Pigh and Piga and Pigc and Dpm2) or (Pigp and Pigq and Pigh and Piga and Dpm2 and Pigc) or (Pigp and Piga and Pigh and Pigq and Dpm2 and Pigc) or (Pigc and Pigq and Pigp and Piga and Pigh and Dpm2) or (Pigp and Piga and Pigh and Pigq and Dpm2 and Pigc) or (Pigc and Pigp and Pigq and Piga and Pigh and Dpm2) or (Pigc and Pigp and Pigh and Piga and Pigq and Dpm2) or (Pigc and Pigp and Pigq and Pigh and Piga and Dpm2) or (Pigp and Piga and Pigh and Pigq and Pigc and Dpm2).
- N-Acetyl-D-glucosaminylphosphatidylinositol + H2O -> Acetate + D-glucosaminylphosphatidylinositol in the cytosol. N-acetylglucosaminylphosphatidylinositol deacetylase (EC 3.5.1.89), encoded by Pigl.
- D-glucosaminylphosphatidylinositol + Palmitoyl-CoA (n-C16:0CoA) -> CoA + Glucosaminyl-acylphosphatidylinositol in the cytosol. Glucosaminylphosphatidyl inositol acetyltransferase, encoded by Pigw.

Subsystem: Glycosylphosphatidylinositol (GPI)-anchor biosynthesis